Pathway: polypeptide chain elongation
Organism: Heliobacterium modesticaldum (strain ATCC 51547 / Ice1)

Class: Protein biosynthesis

Member: Elongation factor P, gene efp (Helmi_04940), UniProt B0TEH1
  Location: Cytoplasm
  Function: Involved in peptide bond synthesis. Stimulates efficient translation and peptide-bond synthesis on native or reconstituted 70S ribosomes in vitro. Probably functions indirectly by altering the affinity of the ribosome for aminoacyl-tRNA, thus increasing their reactivity as acceptors for peptidyl transferase.
  Evidence for the pathway: by sequence model
